Pathway figure: Methylenetetrahydrofolate reductase (MTHFR) enzyme activity
Paper: Molecular causes of sex‐specific deficits in rodent models of neurodevelopmental disorders. Adele Mossa, et al. J Neurosci Res. 2021 Jan;99(1):37-56. PMC7754327, Figure 4
Automatic matches of the figure's words to Homo sapiens gene names (unchecked): MET, MTHFR

Caption: Schematic illustration of methylenetetrahydrofolate reductase (MTHFR) enzyme activity. MTHFR acts in the folate metabolic pathway. Dietary folate is converted into tetrahydrofolate (THF) that in turn is converted into 5,10 methylenetetrahydrofolate (5,10‐MTHF). MTHFR irreversibly converts 5,10‐MTHF into 5‐methyltetrahydrofolate (5‐MTHF), which is a crucial methyl donor to convert homocysteine (Hcy) into methionine (MET) and reform THF
